Organism: Brucella abortus biovar 1 (strain 9-941)

Sub-pathway: L-glutamate 5-semialdehyde from L-glutamate
Step 1 of 2: Glutamate 5-kinase, gene proB (BruAb1_1823), UniProt Q57B46, EC 2.7.2.11
  L-glutamate + ATP = L-glutamyl 5-phosphate + ADP [RHEA:14877]
  Location: Cytoplasm
  Evidence for the pathway: by sequence model
Step 2 of 2: Gamma-glutamyl phosphate reductase, gene proA (BruAb1_1822), UniProt Q57B47, EC 1.2.1.41
  L-glutamate 5-semialdehyde + phosphate + NADP(+) = L-glutamyl 5-phosphate + NADPH + H(+) [RHEA:19541]
  Location: Cytoplasm
  Evidence for the pathway: by sequence model

Sub-pathway: L-proline from L-ornithine
Step 1 of 1: Ornithine cyclodeaminase, gene ocd (BruAb2_0334), UniProt Q59175, EC 4.3.1.12
  L-ornithine = L-proline + NH4(+) [RHEA:24368]
  Cofactors: NAD(+)
  Function: Catalyzes the conversion of L-ornithine into L-proline with release of ammonia.
  Evidence for the pathway: by similarity

Pathway: L-proline biosynthesis (amino-acid biosynthesis) in Brucella abortus biovar 1 (strain 9-941).
